superpathway of branched chain amino acid biosynthesis

Source: MetaCyc pathway diagram

Identifier: BRANCHED-CHAIN-AA-SYN-PWY

Processes:
1. thr => H+ + H2O + (2Z)-2-aminobut-2-enoate
2. (2Z)-2-aminobut-2-enoate => 2-iminobutanoate
3. 2-iminobutanoate + H+ + H2O => 2-oxobutanoate + ammonium
   catalysed by: RidA
4. 2-oxobutanoate + pyruvate + H+ => (S)-2-aceto-2-hydroxybutanoate + CO2
   catalysed by: acetolactate synthase / acetohydroxybutanoate synthase (IlvH, IlvI) (needs or is activated by FAD, thiamine diphosphate, Mg2+) (inhibited by leu, val); acetohydroxy-acid synthase (IlvB, IlvN); AHAS (IlvG, IlvM) (needs or is activated by thiamine diphosphate, FAD) (inhibited by val, leu); AHAS (IlvH, IlvB); AHASI (IlvB, IlvN) (needs or is activated by FAD, thiamine diphosphate, Mg2+) (inhibited by val)
5. H+ + (S)-2-aceto-2-hydroxybutanoate + NADPH => NADP+ + (R)-2,3-dihydroxy-3-methylpentanoate
   catalysed by: IlvC
6. (R)-2,3-dihydroxy-3-methylpentanoate => (S)-3-methyl-2-oxopentanoate + H2O
   catalysed by: IlvD (needs or is activated by Co2+, Ni2+, Mn2+, Fe2+, an iron-sulfur cluster, Mg2+) (inhibited by Cu2+, O2, hydrogen cyanide); dihydroxy-acid dehydratase; IlvD (needs or is activated by a [4Fe-4S] iron-sulfur cluster) (inhibited by NaF, p-chloromercuribenzoate); IlvD
7. (S)-3-methyl-2-oxopentanoate + glu <=> ile + 2-oxoglutarate
   catalysed by: IlvE; branched-chain amino acid aminotransferase
8. val + 2-oxoglutarate <=> glu + 3-methyl-2-oxobutanoate
   catalysed by: IlvE; branched chain amino acid transaminase (inhibited by 4-methyl-2-oxopentanoate, 3-methyl-2-oxobutanoate, (S)-3-methyl-2-oxopentanoate); branched-chain amino acid aminotransferase
9. 2 pyruvate + H+ => CO2 + (S)-2-acetolactate
   catalysed by: Als; acetolactate synthase / acetohydroxybutanoate synthase (IlvH, IlvI) (needs or is activated by FAD, thiamine diphosphate, Mg2+) (inhibited by leu, val, ile, sulfometuron methyl); AHAS (IlvG, IlvM) (needs or is activated by thiamine diphosphate, FAD) (inhibited by glyoxylate, sulfometuron methyl); AHASI (IlvB, IlvN) (needs or is activated by FAD, thiamine diphosphate, Mg2+) (inhibited by 2-oxobutanoate, leu, val); AHAS (IlvH, IlvB) (needs or is activated by thiamine diphosphate, FAD) (inhibited by leu, 3-methyl-2-oxobutanoate, val, ile, (2R)-2,3-dihydroxy-3-methylbutanoate); BudB; acetohydroxy-acid synthase (IlvB, IlvN) (needs or is activated by a flavin, thiamine diphosphate, Mg2+) (inhibited by val, ile)
10. NADPH + H+ + (S)-2-acetolactate => NADP+ + (2R)-2,3-dihydroxy-3-methylbutanoate
11. (2R)-2,3-dihydroxy-3-methylbutanoate => H2O + 3-methyl-2-oxobutanoate
   catalysed by: IlvD (inhibited by val, leu); IlvD (needs or is activated by a [4Fe-4S] iron-sulfur cluster) (inhibited by NaF, p-chloromercuribenzoate); IlvD (needs or is activated by Co2+, Ni2+, Mn2+, Fe2+, an iron-sulfur cluster, Mg2+) (inhibited by hydrogen cyanide, Cu2+, O2)
12. acetyl-CoA + 3-methyl-2-oxobutanoate + H2O => (2S)-2-isopropylmalate + coenzyme A + H+
   catalysed by: LeuA (inhibited by leu)
13. (2S)-2-isopropylmalate => 2-isopropylmaleate + H2O
   catalysed by: isopropylmalate isomerase (LeuC, LeuD); isopropylmalate isomerase (LeuD, LeuC); 3-isopropylmalate dehydratase
14. 2-isopropylmaleate + H2O => (2R,3S)-3-isopropylmalate
   catalysed by: isopropylmalate isomerase (LeuD, LeuC); isopropylmalate isomerase (LeuC, LeuD)
15. NAD+ + (2R,3S)-3-isopropylmalate <=> NADH + H+ + (2S)-2-isopropyl-3-oxosuccinate
   catalysed by: HphB; 3-methylmalate dehydrogenase / 3-isopropylmalate dehydrogenase; LeuB; DmlA
16. H+ + (2S)-2-isopropyl-3-oxosuccinate => 4-methyl-2-oxopentanoate + CO2
17. glu + 4-methyl-2-oxopentanoate <=> 2-oxoglutarate + leu
   catalysed by: tryptophan aminotransferase [cytoplasm]; IlvE; TyrB (needs or is activated by PLP) (inhibited by 3-methyl-2-oxobutanoate, tyr, leu); branched-chain amino acid aminotransferase
